A KEGG ortholog group

## Pathways
mTOR signaling pathway (map04150)
AMPK signaling pathway (map04152)

## Functional classification
KEGG Orthology (KO) > Brite Hierarchies > Protein families: metabolism > Protein kinases
Protein kinases > Serine/threonine kinases: STE group > STE20 family

Name of this ortholog: STE20-related kinase adapter protein beta
KEGG ortholog K17532
Symbol: STRADB

## Genes in model organisms
Homo sapiens (human): STRADB
Mus musculus (house mouse): Stradb
Rattus norvegicus (rat): Stradb
Danio rerio (zebrafish): stradb

## References
Sanna MG et al. ILPIP, a novel anti-apoptotic protein that enhances XIAP-mediated activation of JNK1 and protection against apoptosis. J Biol Chem 277:30454-62 (2002) doi:10.1074/jbc.M203312200
